Reaction: 2-Amino-4-hydroxy-6-hydroxymethyl-7,8-dihydropteridine diphosphate + 4-Aminobenzoyl glutamate <-> Diphosphate + Dihydrofolate (SABIO-RK)

Streptococcus pneumoniae: dihydropteroate synthase (EC 2.5.1.15), sulA (P05382). Source: Dihydrofolate and dihydropteroate synthesis by partially purified enzynes from wild-type and sulfonamide-resistant pneumonococcus (PMID 4391688).
  2-Amino-4-hydroxy-6-hydroxymethyl-7,8-dihydropteridine diphosphate + 4-Aminobenzoyl glutamate => Dihydrofolate + Diphosphate; rate law Michaelis-Menten; pH 8, 37 °C; Km(4-Aminobenzoyl glutamate) 1e-05 to 2.5e-05 M, concentration(unknown compound) 0.0004 to 0.004 mg/ml, concentration(2-Amino-4-hydroxy-6-hydroxymethyl-7,8-dihydropteridine diphosphate) 0.2 M, concentration(4-Aminobenzoyl glutamate) 0.2 M
  4-Aminobenzoyl glutamate + 2-Amino-4-hydroxy-6-hydroxymethyl-7,8-dihydropteridine diphosphate => Diphosphate + Dihydrofolate
  4-Aminobenzoyl glutamate + 2-Amino-4-hydroxy-6-hydroxymethyl-7,8-dihydropteridine diphosphate => Dihydrofolate + Diphosphate
  2-Amino-4-hydroxy-6-hydroxymethyl-7,8-dihydropteridine diphosphate + 4-Aminobenzoyl glutamate => Dihydrofolate + Diphosphate; inhibited by Sulfanilamide; rate law Inhibition; pH 8, 37 °C; Ki(Sulfanilamide) 2e-08 M, concentration(4-Aminobenzoyl glutamate) 0.2 M, concentration(unknown compound) 0.0004 to 0.004 mg/ml, concentration(2-Amino-4-hydroxy-6-hydroxymethyl-7,8-dihydropteridine diphosphate) 0.2 M
  2-Amino-4-hydroxy-6-hydroxymethyl-7,8-dihydropteridine diphosphate + 4-Aminobenzoyl glutamate => Diphosphate + Dihydrofolate; inhibited by Sulfanilamide
  4-Aminobenzoyl glutamate + 2-Amino-4-hydroxy-6-hydroxymethyl-7,8-dihydropteridine diphosphate => Dihydrofolate + Diphosphate; inhibited by Sulfanilamide